# Complement C4

Organism: Homo sapiens

## Subunits
Complement C4-B (C4B, UniProt P0C0L5). Non-enzymatic component of the C3 and C5 convertases and thus essential for the propagation of the classical complement pathway. Covalently binds to immunoglobulins and immune complexes and enhances the solubilization of immune aggregates and the clearance of IC through CR1 on erythrocytes. C4A isotype is responsible for effective binding to form amide bonds with immune aggregates or protein antigens, while C4B isotype catalyzes the transacylation of the thioester carbonyl group to form ester bonds with carbohydrate antigens.
Complement C4-A (C4A, UniProt P0C0L4). Non-enzymatic component of C3 and C5 convertases and thus essential for the propagation of the classical complement pathway. Covalently binds to immunoglobulins and immune complexes and enhances the solubilization of immune aggregates and the clearance of IC through CR1 on erythrocytes. C4A isotype is responsible for effective binding to form amide bonds with immune aggregates or protein antigens, while C4B isotype catalyzes the transacylation of the thioester carbonyl group to form ester bonds with carbohydrate antigens.

## Reactions it takes part in
Complement C4 => Complement C4-B + Complement component 4A 

## Regulation
[MBL2,MASP1,MASP2 complex:Carbohydrate] activates (+) Complement C4
C1q Complex activates (+) Complement C4
MBL2,MASP1,MASP2 complex activates (+) Complement C4
[Complement C1q:C1r,C1s Complex] activates (+) Complement C4